Carbaryl
organism not stated, Comparative Toxicogenomics Database, MeSH D012721

Carbaryl results in decreased activity of protein:
- ACHE (PMID 21251949)

Interactions in context:
- Carbaryl binds to and results in increased activity of AHR protein (PMID 17220082)
